# Calcium carbonate
KEGG compound C08129
Also called: Precipitated calcium carbonate

Properties
  Formula: CaCO3
  Exact mass: 99.9473
  Mol weight: 100.09

Comment
  Same as: D00932

Cross-references
  CAS: 471-34-1
  PubChem: 10329
  NIKKAJI: J404I
